Predicted human protein complexes, hu.MAP 2.0, confidence level 4 of 5 (1 is the highest)

Complex 03908: SPRR2D, ITGA9
Complex 03912: PDSS2, GSTT2, THEM4
Complex 03913: H2BC17, CETN2, H2BC5, CETN3, POC5, XPC
Complex 03917: PRKD3, PRKD2
Complex 03920: TMEM256, ZNF431, ICAM3
Complex 03921: SIRT6, GFPT1, GFPT2
Complex 03923: MRPS18B, MRPS18C, TRMT10B, MRPS21, MRPS17, MRPS11, MRPS26, MRPS27, MRPS16, MRPS35, MRPS23, MRPS34, MRPS24, MRPS15, MRPS28, MRPS10, MRPS31, MRPS14, MRPS22, MRPS33, MRPS25, TRA2A, ERAL1, MRPS9, MRPS7, MRPS2, MRPS6, MRPS5, PTCD3, DAP3, NOA1
Complex 03926: DICER1, TNRC6C, TARBP2, AGO2, XPO1
Complex 03935: KHDRBS3, KHDRBS2, KHDRBS1, PA2G4
Complex 03937: CCNYL1, CDK16, CILK1, CDK17, CCNY
Complex 03944: C1orf94, HERC4
Complex 03945: FAM90A1, MTMR14, KDM5B, FAM90A5P, FAM90A26
Complex 03947: B3GLCT, PAPLN, KIF2C, CFP
Complex 03950: FANCD2, LTN1
Complex 03952: ARHGAP32, ASB3
Complex 03956: ACTRT1, MYO18A, MYL12B, MYH10, MYH9, PLEC, MYL6
Complex 03957: FAM234B, FRMD5, ABCD4
Complex 03961: ZNF106, KNOP1, DDX10
Complex 03964: SLC23A3, PRODH
Complex 03966: ATXN10, TRIP13
Complex 03967: ZNF592, ZNF687
Complex 03973: TNFRSF1A, AHDC1, TRADD, SCAI, TNF
Complex 03977: GTF2A2, GTF2A1, CUEDC2, TBPL1, TBP
Complex 03979: LDHAL6A, SUCLG2, UQCRC2, CANX, RPN1
Complex 03982: REXO2, ECE1, GGT1, GLA, GAA
Complex 03991: SLC25A4, SLC25A6, SLC25A5, SLC25A1, CISD2, VDAC3, CISD1, VDAC2, PHB1, RIC3, PHB2, SCD
Complex 03992: NUSAP1, ARMC6, ECPAS, KPNB1
Complex 03994: TAF15, RBM6
Complex 03995: EIF4A3, NUDC
Complex 04000: KIAA0753, TBC1D31, CCDC138, SSX2IP, CEP131, CCDC14, CCDC77, CCDC18, CEP20, CSPP1, CEP72, PIBF1, OFD1, MIB1, KIF7
Complex 04005: SS18L2, YY1AP1
Complex 04007: IFNA1;IFNA13, IFNA21, IFNA17, IFNA16, IFNA14, IFNA6, IFNA4, IFNA5, IFNA2, IFNA1
Complex 04008: CCSER1, CPSF4, SMYD2, KLK6
Complex 04012: CCDC186, YES1, FGR, FYN
Complex 04025: SIRT6, NR3C1, GFPT1, GFPT2
Complex 04026: ANKRD13B, RAP1GAP, GNAI3, GNG5, GNG7
Complex 04028: BTF3L4, NOP58, NACA2, MYH13, SYAP1, EIF3B, KPNB1, BTF3
Complex 04029: SHANK3, USP51, PRMT2, FASLG
Complex 04034: CHRAC1, POLE3, BAZ1A
Complex 04038: KRT77, KRT5, KRT1, DSP